3,5-Dichloro-2-methylmuconate (cpd19569) in ModelSEED biochemistry

formula C7H4Cl2O4, charge -2, mass 224.0; SMILES C/C(C(=O)[O-])=C(Cl)/C=C(/Cl)C(=O)[O-]; InChIKey NWPNKOYCKBKKCL-JWVZGZSZSA-L

Synonyms: 3,5-dichloro-2-methyl-muconate

KEGG C18303; MetaCyc CPD-10852

Formed in:
- O2 + 4,6-Dichloro-3-methylcatechol => 2 H+ + 3,5-Dichloro-2-methylmuconate (rxn16076, EC 1.13.11.-)
- Cl- + 2-Chloro-5-methyl-cis-dienelactone => 3,5-Dichloro-2-methylmuconate (rxn16083, EC 5.5.1.7)
Consumed in:
- H+ + 3,5-Dichloro-2-methylmuconate <=> 3,5-Dichloro-2-methylmuconolactone (rxn16077, EC 5.5.1.7)
- H+ + 3,5-Dichloro-2-methylmuconate => 2-(2,4-dichloro-5-oxofuran-2-yl)propanoate (rxn46386)